IL2 signaling events mediated by STAT5
Signed pathway graph from NCI-PID. Organism: Homo sapiens.

STAT5 (dimer)-active activates transcription of (+) FOXP3; MYC; BCL2; PRF1; CDK6; IL4; IL2RA; BCL2L1; CCND3; LTA; FASLG; CCND2; CCNA2
STAT5 (dimer)-active promotes (+) CD4-positive CD25-positive alpha-beta regulatory T cell lineage commitment (process)
STAT5 (dimer)-active suppresses (-) activation-induced cell death of T cells (process)
CCNA2 promotes (+) G1/S transition of mitotic cell cycle (process)
CD4-positive CD25-positive alpha-beta regulatory T cell lineage commitment activates transcription of (+) FOXP3
BCL2L1 suppresses (-) activation-induced cell death of T cells (process)
CDK6 promotes (+) G1/S transition of mitotic cell cycle (process)
BCL2 suppresses (-) activation-induced cell death of T cells (process)
MYC promotes (+) cell proliferation (process)
ELF1 activates transcription of (+) IL2RA
IL2/IL2R alpha/beta/gamma/JAK1/LCK/JAK3/SHC/GAB2/GRB2/SOS1/SHP2/PI3K activates transcription of (+) CCND3
CCND3 promotes (+) G1/S transition of mitotic cell cycle (process)
SP1 activates transcription of (+) CCND2
CCND2 promotes (+) G1/S transition of mitotic cell cycle (process)

Genes (22): BCL2, BCL2L1, CCNA2, CCND2, CCND3, CDK6, ELF1, FASLG, FOXP3, GAB2, GRB2, IL2, IL2RA, IL4, JAK1, JAK3, LCK, LTA, MYC, PRF1, SOS1, SP1